Organism: Homo sapiens
Type: enzyme
Location: Cytoplasm
General function: Involved in negative regulation of cell proliferation
Specific function: FABP are thought to play a role in the intracellular transport of long-chain fatty acids and their acyl-CoA esters
Domains: Lipocalin (PF00061)

Associated metabolites:
Palmityl-CoA; Heptadecanoyl CoA; Stearoyl-CoA; Eicosanoyl-CoA; Acetyl-CoA; Propionyl-CoA; Butyryl-CoA; Pentanoyl-CoA; Heptanoyl-CoA; Octanoyl-CoA; Nonanoyl-CoA; Decanoyl-CoA (n-C10:0CoA); Undecanoyl-CoA; Lauroyl-CoA; Tetracosanoyl-CoA; Crotonoyl-CoA; Glutaconyl-CoA; trans-2-Hexenoyl-CoA; (2E)-Octenoyl-CoA; (2E)-Decenoyl-CoA; (2E)-Tetradecenoyl-CoA; 3Z-dodecenoyl-CoA; (2E)-Dodecenoyl-CoA; Isobutyryl-CoA; 2-Methylhexanoyl-CoA; Isovaleryl-CoA; Pristanoyl-CoA; 2-Methylbutyryl-CoA; Acrylyl-CoA; (2E)-Hexadecenoyl-CoA; trans-Octadec-2-enoyl-CoA; Hexanoyl-CoA

Gene Ontology:
Function: transporter activity; lipid binding; binding
Process: transport; establishment of localization

References:
PMID 14702039, PMID 15489334, PMID 16710414, PMID 7498159, PMID 1710107, PMID 3421901, PMID 2266954, PMID 8262516, PMID 1526991, PMID 7922029, PMID 11171102

Protein: Fatty acid-binding protein, heart (gene FABP3, UniProt P05413, HMDBP02702, locus 1p33-p32); also called Fatty acid-binding protein 3, H-FABP, Heart-type fatty acid-binding protein, M-FABP, MDGI, Mammary-derived growth inhibitor, Muscle fatty acid-binding protein